Increase, Oxidative Stress leads to Increase, Cell injury/death
Key event relationship 1690, AOP-Wiki
Upstream event: Increase, Oxidative Stress
Downstream event: Increase, Cell injury/death

Taxa (evidence): rat (high), mouse (high), zebra fish (high), salmonid fish (high)
Life stages: All life stages (high)
Sex: Male, Female

Part of:
- Binding of electrophilic chemicals to SH(thiol)-group of proteins and /or to seleno-proteins involved in protection against oxidative stress during brain development leads to impairment of learning and memory (AOP 17)
- Mitochondrial complexes inhibition leading to left ventricular function decrease via increased myocardial oxidative stress (AOP 479)
- Increased 11β-Hydroxysteroid dehydrogenase type 1 activity leading to MASLD progression via insulin resistance-associated oxidative stress (AOP 625)
- Increased 11β-Hydroxysteroid dehydrogenase type 1 activity leading to MASLD progression via lipogenesis-associated oxidative stress (AOP 628)

Description:
Oxidative stress (OS) as a concept in redox biology and medicine has been formulated in 1985 (Sies, 2015). OS is intimately linked to cellular energy balance and comes from the imbalance between the generation and detoxification of reactive oxygen and nitrogen species (ROS/RNS) or from a decay of the antioxidant protective ability. OS is characterized by the reduced capacity of endogenous systems to fight against the oxidative attack directed towards target biomolecules (Wang and Michaelis, 2010; Pisoschi and Pop, 2015). Glutathione, the most important redox buffer in cells (antioxidant), cycles between reduced glutathione (GSH) and oxidized glutathione disulfide (GSSG), and serves as a vital sink for control of ROS levels in cells (Reynolds et al., 2007). Several case-control studies have reported the link between lower concentrations of GSH, higher levels of GSSG and the development of diseases (Rossignol and Frye, 2014). OS can cause cellular damage and subsequent cell death because the ROS oxidize vital cellular components such as lipids, proteins, and nucleic acids (Gilgun-Sherki, Melamed and Offen, 2001; Wang and Michaelis, 2010).
The central nervous system is especially vulnerable to free radical damage since it has a high oxygen consumption rate, an abundant lipid content and reduced levels of antioxidant enzymes (Coyle and Puttfarcken, 1993; Markesbery, 1997). It has been show that the developing brain is particularly vulnerable to neurotoxicants and OS due to differentiation processes, changes in morphology, lack of physiological barriers and less intrinsic capacity to cope with cellular stress (Grandjean and Landrigan, 2014; Sandström et al., 2017). However, it has to be noted that neural stem cells distinguish themeselves from post-mitotic neural cells by their lower ROS levels and higher expression of the key antioxidant enzymes glutathione peroxidase. This increased "vigilance" of antioxidant mechanisms might represent an innate characteristic of NSCs, which not only defines their cell fate, but also helps them to encounter oxidative stress (Madhavan et al., 2006).
OS has been linked to brain aging, neurodegenerative diseases, and other related adverse conditions. There is evidence that free radicals play a role in cerebral ischemia-reperfusion, head injury, Parkinson’s disease, amyotrophic lateral sclerosis, Down’s syndrome, and Alzheimer’s disease due to cellular damage (Markesbery, 1997; Gilgun-Sherki, Melamed and Offen, 2001; Wang and Michaelis, 2010). OS has also been linked to neurodevelopmental diseases and deficits like autism spectrum disorder and postnatal motor coordination deficits (Wells et al., 2009; Rossignol and Frye, 2014; Bhandari and Kuhad, 2015).

Biological plausibility:
A noteworthy insight, early on, was the perception that oxidation-reduction (redox) reactions in living cells are utilized in fundamental processes of redox regulation, collectively termed ‘redox signaling’ and ‘redox control’ (Sies, 2015).
Free radical-induced damage in OS has been confirmed as a contributor to the pathogenesis and patho-physiology of many chronic diseases, such as Alzheimer, atherosclerosis, Parkinson, but also in traumatic brain injury, sepsis, stroke, myocardial infraction, inflammatory diseases, cataracts and cancer (Bar-Or et al., 2015; Pisoschi and Pop, 2015). It has been assessed that oxidative stress is correlated with over 100 diseases, either as source or outcome (Pisoschi and Pop, 2015).
Therefore, the fact that ROS over-production can kill neurons is well accepted (Brown and Bal-Price, 2003; Taetzsch and Block, 2013). This ROS over-production can occur in the neurons themselves or can also have a glial origin (Yuste et al., 2015).

Empirical evidence:
Mercury
Oxidative stress has been implicated in the pathogenesis of methylmercury (MeHg) neurotoxicity. Studies of mature neurons suggest that the mitochondrion may be a major source of MeHg-induced reactive oxygen species and a critical mediator of MeHg-induced neuronal death, likely by activation of apoptotic pathways. (Polunas et al., 2011)
(Lu et al., 2011) - MeHg in the mouse cerebrum (in vivo) and in cultured Neuro-2a cells (in vitro).
- In vivo - 50µg/kg/day MeHg for 7 consecutive weeks - increased levels of lipid peroxidation in the plasma and cerebral cortex. Decreased GSH level and increase the expressions of caspase-3, -7, and -9, accompanied by Bcl-2 down-regulation and up-regulation of Bax, Bak, and p53.
- In vitro – 3 and 5 µM MeHg - reduced cell viability, increased oxidative stress damage, and induced several features of mitochondria-dependent apoptotic signals, including increased sub-G1 hypodiploids, mitochondrial dysfunctions, and the activation of PARP, and caspase cascades.
- These MeHg-induced apoptotic-related signals could be remarkably reversed by antioxidant NAC.
(Sarafian et al., 1994) - Hypothalamic mouse neural cell line GT1-7 without and with expression construct for the anti-apoptotic proto-oncogene, bcl-2.
- 3h exposure, 10 µM MeHg - increased formation of reactive ROS, and decreased levels of GSH, associated with 20% cell death. Cells transfected with an expression construct bcl-2, displayed attenuated ROS induction and negligible cell death.
- 24h exposure, 5 µM MeHg - killed 56% of control cells, but only 19% of bcl-2-transfected cells.
- By using diethyl maleate to deplete cells of GSH, we demonstrate that the differential sensitivity to MeHg was not due solely to intrinsically different GSH levels. The data suggest that MeHg-mediated cell killing correlates more closely with ROS generation than with GSH levels and that bcl-2 protects MeHg-treated cells by suppressing ROS generation.
(Castoldi et al., 2000) - In vitro exposure of primary cultures of rat CGCs to MeHg resulted in a time- and concentration-dependent cell death.
- 1 hr exposure, 5–10 µM MeHg - impairment of mitochondrial activity, de-energization of mitochondria and plasma membrane lysis, resulting in necrotic cell death.
- 1hr exposure, 0.5–1 µM MeHg - did not compromise cell viability, mitochondrial membrane potential and function at early time points.
- 1hr exposure, 1 µM MeHg - only a small population of neurons (+-20%) dies by necrosis. The surviving neurons show network damage, but maintain membrane integrity, mitochondrial membrane potential and function at early time points. Later, however, the cells progressively display the morphological signs of apoptosis.
- 18hr exposure, 0.5–1 µM MeHg – cells progressively underwent apoptosis reaching the 100% cell death
- insulin-like growth factor-I partially rescued CGCs from MeHg-triggered apoptosis.
(Kaur,et al., 2006) - primary cell cultures of cerebellar neurons and astrocytes from 7-day-old NMRI mice. 5 mM MeHg for 30 min.
- Twenty-one days post-astrocyte isolation - 250mM N-acetyl cysteine (NAC) or 3mM di-ethyl maleate (DEM) added to the wells 12 h prior to MeHg exposure
- 7 days post-neurons isolation - 200mM of NAC or 1.8mM of DEM added to the wells 12 h prior to MeHg exposure
- The intracellular GSH content was modified by pretreatment with NAC or DEM for 12 h.
- Treatment with 5 mM Me Hg for 30 min led to significant (p < 0.05) increase in ROS and reduction (p < 0.001) in GSH content.
- Depletion of intracellular GSH by DEM further increased the generation of MeHg-induced ROS in both cell cultures.
- NAC supplementation increased intracellular GSH and provided protection against MeHg-induced oxidative stress in both cell cultures.
(Franco et al., 2007) – Mitochondrial enriched fractions from adult (2 months old) Swiss Albino male mice.
- MeHg and HgCl2 (10–100 µM) significantly decreased mitochondrial viability; this phenomenon was positively correlated to mercurial-induced glutathione oxidation.
- Both mercurials induced a significant reduction of GSH in a dose-dependent manner.
- Correlation analyses showed significant positive correlations between mitochondrial viability and glutathione content for MeHg (Pearson coefficient) 0.933; P < 0.01) and or HgCl2 (Pearson coefficient ) 0.854; P < 0.01).
- Quercetin (100–300 µM) prevented mercurial-induced disruption of mitochondrial viability. Moreover, quercetin, which did not display any chelating effect on MeHg or HgCl2, prevented mercurial-induced glutathione oxidation.
(Polunas et al., 2011) - Murine embryonal carcinoma (EC) cells, which differentiate into neurons following exposure to retinoic acid.
- 4h exposure, 1.5 mM MeHg - earlier and significantly higher levels of ROS production and more extensive mitochondrial depolarization in neurons than in undifferentiated EC cells. cyclosporin A (CsA) completely inhibited mitochondrial depolarization by MeHg in EC cells but only delayed this response in the neurons. In contrast, CsA significantly inhibited MeHg-induced neuronal ROS production. Cyt c release was also more extensive in neurons, with less protection afforded by CsA.
(Sandström et al., 2016) - in vitro 3D human neural tissues from neural progenitor cells derived from human embryonic stem cells. Single MeHg exposure at day 42 of 3D culturing (week 6) and material was collected 72 h after.
- 1-10 μM - LDH activity increased, confirming induced cell death.
- 5 and 10 μM - increased HMOX1 gene expression as indirect marker of oxidative stress.
Acrylamide
(Allam et al., 2011) - sixty albino Rattus norvegicus, 45 virgin females and 15 mature males. This study examined its effects on the development of external features in cubs.
- prenatal intoxicated group - newborns from mothers treated with ACR (10 mg/kg/day by gastric intubation) from day 7 (GD 7) of gestation till birth
- perinatal intoxicated group - newborns from mothers treated with ACR (10 mg/kg/day by gastric intubation) from GD7 of gestation till D28 after birth
ACR administered either prenatally or perinatally has been shown to induce significant retardation in the new- borns’ body weights development, increase of thiobarbituric acid- reactive substances (TBARS) and oxidative stress (significant reductions in reduced glutathione, total thiols, superoxide dismutase and peroxidase activities) in the developing cerebellum. ACR treatment delayed the proliferation in the granular layer and delayed both cell migration and differentiation. Purkinje cell loss was also seen in acrylamide-treated animals. Ultrastructural studies of Purkinje cells in the perinatal group showed microvacuolations and cell loss.
(Lakshmi et al., 2012) - Wistar male albino rats, four groups (n = 6 per group)
- II – (Acrylamide) ACR - 30 mg/kg ACR for 30 days: increase in the lipid peroxidative (LPO), protein carbonyl, hydroxyl radical and hydroperoxide levels with subsequent decrease in the activities of enzymic antioxidants and level of GSH. Cortex showed condensed nuclei along with damaged cells. Decrease in the expression of Bcl2 along with simultaneous increase in the expressions of Bax and Bad as compared to control.
- II rats – ACR + Fish oil -0.5 ml/kg b.w.fish oil orally 10 min before ACR induction with 30 mg/kg for 30 days – reversed significantly all the OS markers.

Uncertainties and inconsistencies:
Mercury-induced upregulation of GSH level and GR activity as an adaptive mechanism following lactational exposure to methylmercury (10 mg/L in drinking water) associated with motor deficit, suggesting neuronal impairment (Franco et al., 2006).

Quantitative understanding:
Reference | Chemical Concentration | OS | Cell injury/death
(Sarafian et al., 1994) | MeHg 0 µM | ROS – ±100% DCF Fluorescence GSH – ±150% MCB Fluorescence | ±90% Viability
MeHg 5 µM | ROS – ±150% DCF Fluorescence GSH – ±100% MCB Fluorescence | ±80% Viability
MeHg 10 µM | ROS – ±200% DCF Fluorescence GSH – ±70% MCB Fluorescence | ±70% Viability
(Lu et al., 2011) in vitro | MeHg 0µM | (2h) ROS – ±100% DCF Fluorescence (24h) 100% intracellular GSH levels | 100% Cell viability
MeHg 3µM | (2h) ROS – ±160 DCF Fluorescence (24h) ±60% intracellular GSH levels | ±50% Cell viability
MeHg 5µM | (2h) ROS – ±230 DCF Fluorescence (24h) ±30% intracellular GSH levels | ±10% Cell viability
MeHg 3µM + NAC 1mM | (2h) ROS – ±70 DCF Fluorescence (24h) ±90% intracellular GSH levels | ±90% Cell viability
MeHg 5µM + NAC 1mM | (2h) ROS% – ±70 DCF Fluorescence (24h) ±90% intracellular GSH levels | ±90% Cell viability
(Kaur et al., 2006) | 0 mM MeHg | (Neurons) GSH – 100v MCB Fluorescence ROS – 100% CMH2DCFDA Fluorescence (Astrocytes) GSH – 100v MCB Fluorescence ROS – 100% CMH2DCFDA Fluorescence | (Neurons) 100% Cell viability (Astrocytes) 100% Cell viability
5 mM MeHg | (Neurons) GSH – ± 50v MCB Fluorescence ROS – ± 400% CMH2DCFDA Fluorescence (Astrocytes) GSH – ± 70% MCB Fluorescence ROS – ± 120% CMH2DCFDA Fluorescence | (Neurons) ±60% Cell viability (Astrocytes) ±75% Cell viability
5 mM MeHg + NAC | (Neurons) GSH – ± 80% MCB Fluorescence ROS – ± 200% CMH2DCFDA Fluorescence (Astrocytes) GSH – ± 80% MCB Fluorescenc e ROS – ± 90% CMH2DCFDA Fluorescence | (Neurons) ±90% Cell viability (Astrocytes) ±90% Cell viability
5 mM MeHg + DEM | (Neurons) GSH – ± 50% MCB Fluorescenc e ROS – ± 470% CMH2DCFDA Fluorescence (Astrocytes) GSH – ± 70% MCB Fluorescence ROS – ± 120% CMH2DCFDA Fluorescence | (Neurons) ±55% Cell viability (Astrocytes) ±65% Cell viability
NAC | (Neurons) GSH – ± 110v MCB Fluorescence ROS – ± 100% CMH2DCFDA Fluorescence (Astrocytes) GSH – ±100% MCB Fluorescence ROS – ± 60% CMH2DCFDA Fluorescence | (Neurons) ±110% Cell viability (Astrocytes) ±110% Cell viability
DEM | (Neurons) GSH – ± 60% MCB Fluorescence ROS – ± 250% CMH2DCFDA Fluorescence (Astrocytes) GSH – ± 80 MCB Fluorescence ROS – ± 110 CMH2DCFDA Fluorescence | (Neurons) ±80% Cell viability (Astrocytes) ±85% Cell viability
(Franco et al., 2007) | 0 µM MeHg | 100% GSH | 100% mitochondrial viability
30 µM MeHg | ± 70% GSH | ± 70% mitochondrial viability
0 µM HgCl2 | 100% GSH | 100% mitochondrial viability
30 µM HgCl2 | ± 65% GSH | ± 65% mitochondrial viability
(Lakshmi et al., 2012) | Control | GSH – 0.5 µmoles/mg of protein | ± 6 Damaged cells/Field
Acrylamid | GSH – 0.2 µmoles/mg of protein | ± 20 Damaged cells/Field
Acrylamid + Fish Oil | GSH – 0.4 µmoles/mg of protein | ± 11 Damaged cells/Field
Fish Oil | GSH – 0.5 µmoles/mg of protein | ± 5 Damaged cells/Field

Taxonomic applicability:
Rat, Mouse: (Sarafian et al., 1994; Castoldi et al., 2000; Kaur et al., 2006; Franco et al., 2007; Lu et al., 2011; Polunas et al., 2011)
(Richetti et al., 2011) - Adult and healthy zebrafish of both sexes (12 animals and housed in 3 L) mercury chloride final concentration of 20 mg/L. Mercury chloride promoted a significant decrease in acetylcholinesterase activity and the antioxidant competence was also decreased.
(Berntssen, Aatland and Handy, 2003) - Atlantic salmon (Salmo salar L.) were supplemented with mercuric chloride (0, 10, or 100 mg Hg per kg) or methylmercury chloride (0, 5, or 10 mg Hg per kg) for 4 months.
Methylmercury chloride
- accumulated significantly in the brain of fish fed 5 or 10 mg/kg
- No mortality or growth reduction
- - 2-fold increase in the antioxidant enzyme super oxide dismutase (SOD) in the brain
- 10 mg/kg - 7-fold increase of lipid peroxidative products (thiobarbituric acid reactive substances, TBARS) and a subsequently 1.5-fold decrease in anti oxidant enzyme activity (SOD and glutathione peroxidase, GSH-Px). Fish also had pathological damage (vacoulation and necrosis), significantly reduced neural enzyme activity (5-fold reduced monoamine oxidase, MAO, activity), and reduced overall post-feeding activity behaviour.
Mercuric chloride
- accumulated significantly in the brain only at 100 mg/kg
- No mortality or growth reduction
- 100 mg/kg - significant reduced neural MAO activity and pathological changes (astrocyte proliferation) in the brain, however, neural SOD and GSH-Px enzyme activity, lipid peroxidative products (TBARS), and post feeding behaviour did not differ from controls.

References:
Allam, a et al. (2011) ‘Prenatal and perinatal acrylamide disrupts the development of cerebellum in rat: Biochemical and morphological studies.’, Toxicology and industrial health, 27, pp. 291–306. doi: 10.1177/0748233710386412.
Bar-Or, D. et al. (2015) ‘Oxidative stress in severe acute illness’, Redox Biology. Elsevier, 4, pp. 340–345. doi: 10.1016/j.redox.2015.01.006.
Berntssen, M. H. G., Aatland, A. and Handy, R. D. (2003) ‘Chronic dietary mercury exposure causes oxidative stress, brain lesions, and altered behaviour in Atlantic salmon (Salmo salar) parr’, Aquatic Toxicology, 65(1), pp. 55–72. doi: 10.1016/S0166-445X(03)00104-8.
Bhandari, R. and Kuhad, A. (2015) ‘Neuropsychopharmacotherapeutic efficacy of curcumin in experimental paradigm of autism spectrum disorders’, Life Sciences. Elsevier Inc., 141, pp. 156–169. doi: 10.1016/j.lfs.2015.09.012.
Brown, G.C. and Bal-Price, A. (2003) ‘Inflammatory neurodegeneration mediated by nitric oxide, glutamate, and mitochondria’, Molecular Biology, 27(3), pp. 325-355.
Castoldi, A. F. et al. (2000) ‘Early acute necrosis, delayed apoptosis and cytoskeletal breakdown in cultured cerebellar granule neurons exposed to methylmercury’, Journal of Neuroscience Research, 59(6), pp. 775–787. doi: 10.1002/(SICI)1097-4547(20000315)59:6<775::AID-JNR10>3.0.CO;2-T.
Coyle, J. and Puttfarcken, P. (1993) ‘Glutamate Toxicity’, Science, 262, pp. 689–95.
Franco, J. L. et al. (2006) ‘Cerebellar thiol status and motor deficit after lactational exposure to methylmercury’, Environmental Research, 102(1), pp. 22–28. doi: 10.1016/j.envres.2006.02.003.
Franco, J. L. et al. (2007) ‘Mercurial-induced hydrogen peroxide generation in mouse brain mitochondria: Protective effects of quercetin’, Chemical Research in Toxicology, 20(12), pp. 1919–1926. doi: 10.1021/tx7002323.
Gilgun-Sherki, Y., Melamed, E. and Offen, D. (2001) ‘Oxidative stress induced-neurodegenerative diseases: The need for antioxidants that penetrate the blood brain barrier’, Neuropharmacology, 40(8), pp. 959–975. doi: 10.1016/S0028-3908(01)00019-3.
Grandjean, P. and Landrigan, P. J. (2014) ‘Neurobehavioural effects of developmental toxicity’, The Lancet Neurology, 13(3), pp. 330–338. doi: 10.1016/S1474-4422(13)70278-3.
Kaur, P., Aschner, M. and Syversen, T. (2006) ‘Glutathione modulation influences methyl mercury induced neurotoxicity in primary cell cultures of neurons and astrocytes’, NeuroToxicology, 27(4), pp. 492–500. doi: 10.1016/j.neuro.2006.01.010.
Lakshmi, D. et al. (2012) ‘Ameliorating effect of fish oil on acrylamide induced oxidative stress and neuronal apoptosis in cerebral cortex’, Neurochemical Research, 37(9), pp. 1859–1867. doi: 10.1007/s11064-012-0794-1.
Lu, T. H. et al. (2011) ‘Involvement of oxidative stress-mediated ERK1/2 and p38 activation regulated mitochondria-dependent apoptotic signals in methylmercury-induced neuronal cell injury’, Toxicology Letters. Elsevier Ireland Ltd, 204(1), pp. 71–80. doi: 10.1016/j.toxlet.2011.04.013.
Madhavan, L. et al. (2006) ‘Increased "vigilance" of antioxidant mechanisms in neural stem cells potentiates their capability to resist oxidative stress’, Stem Cells 24(2) pp. 2110-2119.
Markesbery, W. R. (1997) ‘Oxidative stress hypothesis in Alzheimer’s disease’, Free Radical Biology and Medicine, 23(1), pp. 134–147. doi: 10.1016/S0891-5849(96)00629-6.
Pisoschi, A. M. and Pop, A. (2015) ‘The role of antioxidants in the chemistry of oxidative stress: A review’, European Journal of Medicinal Chemistry. Elsevier Masson SAS, 97, pp. 55–74. doi: 10.1016/j.ejmech.2015.04.040.
Polunas, M. et al. (2011) ‘Role of oxidative stress and the mitochondrial permeability transition in methylmercury cytotoxicity’, NeuroToxicology. Elsevier B.V., 32(5), pp. 526–534. doi: 10.1016/j.neuro.2011.07.006.
Reynolds, A. et al. (2007) ‘Oxidative Stress and the Pathogenesis of Neurodegenerative Disorders’, International Review of Neurobiology, 82(7), pp. 297–325. doi: 10.1016/S0074-7742(07)82016-2.
Richetti, S. K. et al. (2011) ‘Acetylcholinesterase activity and antioxidant capacity of zebrafish brain is altered by heavy metal exposure’, NeuroToxicology. Elsevier B.V., 32(1), pp. 116–122. doi: 10.1016/j.neuro.2010.11.001.
Rossignol, D. A. and Frye, R. E. (2014) ‘Evidence linking oxidative stress, mitochondrial dysfunction, and inflammation in the brain of individuals with autism’, Frontiers in Physiology, 5 APR(April), pp. 1–15. doi: 10.3389/fphys.2014.00150.
Sandström, J. et al. (2016) ‘Toxicology in Vitro Development and characterization of a human embryonic stem cell-derived 3D neural tissue model for neurotoxicity testing’, Tiv, pp. 1–12. doi: 10.1016/j.tiv.2016.10.001.
Sandström, J. et al. (2017) ‘Potential mechanisms of development-dependent adverse effects of the herbicide paraquat in 3D rat brain cell cultures’, NeuroToxicology, 60, pp. 116–124. doi: 10.1016/j.neuro.2017.04.010.
Sarafian, T. A. et al. (1994) ‘Bcl-2 Expression Decreases Methyle Mercury-Induced Free-Radical Generation and Cell Killing in a Neural Cell Line’, Toxicol. Lett., 74(2), pp. 149–155.
Sies, H. (2015) ‘Oxidative stress: A concept in redox biology and medicine’, Redox Biology. Elsevier, 4, pp. 180–183. doi: 10.1016/j.redox.2015.01.002.
Taetzsch, T. and Block, M.L. (2013) ‘Pesticides, microglial NOX2, and Parkinson's disease’, J Biochem Molecular Toxicology, 27(2), pp. 137-149.
Wang, X. and Michaelis, E. K. (2010) ‘Selective neuronal vulnerability to oxidative stress in the brain’, Frontiers in Aging Neuroscience, 2(MAR), pp. 1–13. doi: 10.3389/fnagi.2010.00012.
Wells, P. G. et al. (2009) ‘Oxidative stress in developmental origins of disease: Teratogenesis, neurodevelopmental deficits, and cancer’, Toxicological Sciences, 108(1), pp. 4–18. doi: 10.1093/toxsci/kfn263.
Yuste, J.E., et al., 2015. Implications of glial nitric oxide in neurodegenerative diseases. Front Cell Neurosci. 9, 322.